Automatic matches of the figure's words to Homo sapiens gene names (unchecked): CBS, MTHFR, DHFR
Automatic matches of the figure's words to Mus musculus gene names (unchecked): Cbs, Mthfr, thf, Dhfr

Caption: The one-carbon (1-CC) and folate cycles. A narrow gap at the level of MTHFR results in accumulation of unmetabolized folic acid, with feedback inhibition by excess substrate (Michelis and Menten law); the folate cycle may be reversed. A shortage of vitamin B12 (e.g., malabsorption) inactivates methionine synthase, with impairment of methionine synthase activity and accumulation of homocysteine. Mutations in the CBS pathway may also induces Hcy accumulation
Paper: MTHFR (methylenetetrahydrofolate reductase: EC 1.5.1.20) SNPs (single-nucleotide polymorphisms) and homocysteine in patients referred for investigation of fertility. Yves Ménézo, et al. J Assist Reprod Genet. 2021 Sep;38(9):2383-2389. PMC8490548, F2
Pathway figure: MTHFR (methylenetetrahydrofolate reductase: EC 1.5.1.20) SNPs (single-nucleotide polymorphisms) and homocysteine in patients referred for investigation of fertility
